Hormonal receptors in lung adenocarcinoma: expression and difference in outcome by sex
Hormonal receptors in lung adenocarcinoma: expression and difference in outcome by sex. Rossana Berardi, et al. Oncotarget. 2016 Dec 13;7(50):82648-82657. PMC5347721, F1

. Different signaling pathway of androgen.

Candidate Homo sapiens genes, from OCR of the figure and alias matching: SRC, SMAD3, SRY, TBP
